# SLC43A1
Organism: Homo sapiens
Protein name: Large neutral amino acids transporter small subunit 3

Ligands in cell-cell communication lists:
- L-Asparagine: listed by MEBOCOST; metabolite transporter
- L-Glutamine: listed by MEBOCOST; metabolite transporter
- L-Homoserine: listed by MEBOCOST; metabolite transporter
- L-Isoleucine: listed by MEBOCOST; metabolite transporter; PMID 31997805
- L-Leucine: listed by MEBOCOST; metabolite transporter; PMID 31997805
- L-Methionine: listed by MEBOCOST; metabolite transporter
- L-Phenylalanine: listed by MEBOCOST; metabolite transporter
- L-Serine: listed by MEBOCOST; metabolite transporter
- L-Threonine: listed by MEBOCOST; metabolite transporter
- L-Valine: listed by MEBOCOST; metabolite transporter; PMID 31997805